# Fe(III):ascorbate oxidorectuctase (electron-translocating)
KEGG reaction R09739

Equation:
Ascorbate + Fe3+ <=> Monodehydroascorbate + Fe2+

Compounds:
- Ascorbate (C00072, C6H8O6)
- Monodehydroascorbate (C01041, C6H7O6)
- Fe2+ (C14818, Fe)
- Fe3+ (C14819, Fe)

Enzymes:
- ascorbate ferrireductase (transmembrane) (EC 7.2.1.3)

Cross-references:
- RHEA: 30406
